Asparagine metabolism in Komagataella pastoris
Subsystem of Torres2019 - Contextualized P. pastoris GSMM under glucose growth and various oxygenation levels (BioModels MODEL1910040001), a genome-scale metabolic model of Komagataella pastoris. It holds 2 reactions and 2 genes.

- H2O + L-Asparagine => Ammonium + L-Aspartate in the extracellular space. L-asparaginase, extracellular (EC 3.5.1.1), encoded by COBRAProtein145 [PAS_chr2-2_0481].
- H2O + L-Asparagine => Ammonium + L-Aspartate in the cytosol. L-asparaginase (EC 3.5.1.1), encoded by COBRAProtein681 [PAS_chr3_0591] or COBRAProtein145 [PAS_chr2-2_0481].